MNXR205141: reaction in the MetaNetX namespace

Reaction: sn-glycero-3-phosphoethanolamine + Fatty-Acid-Ld-Pe-Pool = 1-Acyl-Sn-Glycero-3-Phosphoethanolamine + H2O
Not balanced or not checked.
Compounds:
- sn-glycero-3-phosphoethanolamine (MNXM1106081; chebi:16929), C5H14NO6P, charge 0, SMILES NCCOP(=O)(O)OC[C@@H](O)CO
- Fatty-Acid-Ld-Pe-Pool (MNXM1563676; vmhM:HC02067), CHO2*, charge 0, SMILES [*]C(=O)O
- 1-Acyl-Sn-Glycero-3-Phosphoethanolamine (MNXM1563737; vmhM:M00511), C6H13NO7P*, charge 0, SMILES [*]C(=O)OC[C@@H](O)COP(=O)(O)OCCN
- H2O (WATER; mnx:WATER), H2O, charge 0, SMILES [H]O[H]

The same reaction in each source database:
- VMH HMR_0645: Water + h + 1-Acyl-Sn-Glycero-3-Phosphoethanolamine => Fatty-Acid-Ld-Pe-Pool + Sn-Glycerol-3-Pe
